# The SLC and TCST-Associated Component (STAC-A) Family (TC 8.A.59)

Transporter Classification Database family. Class 8: Accessory Factors Involved in Transport; subclass 8.A: Auxiliary transport proteins. Superfamily: Adenylate/Guanylate Cyclase (A/GCyc) Superfamily. 3 transport systems.

8.A.59.1.1  Regulator of SSS family transporters, STAC-A of 338 aas and 2 TMSs (N- and C-terminal) (Korycinski et al. 2015).
Example: STAC-A of Archaeoglobus fulgidus
Protein: AF_RS07575 (O28769) - Uncharacterized protein - Archaeoglobus fulgidus (strain ATCC 49558 / VC-16 / DSM 4304 / JCM 9628 / NBRC 100126) - 2 TMS
Structures: 2L7H, 2L7I, 2LFR, 2Y0Q, 2Y0T, 2Y20, 2Y21, 3ZX6, 4CQ4, 4GN0, 2LFS, 3ZCC, 3ZRV, 3ZRW, 3ZRX, 4CTI

8.A.59.1.2  Putative sensor with HAMP domain of 324 aas and 2 TMSs
Example: Sensor protein of Methanolacinia petrolearia (Methanoplanus petrolearius)
Protein: E1RHG8 - Putative sensor with HAMP domain - Methanolacinia petrolearia (strain DSM 11571 / OCM 486 / SEBR 4847) - 2 TMS

8.A.59.1.3  Methyl-accepting chemotaxis protein McpB of 491 aas and 2 probable TMSs, N- and C-terminal.
Example: McpB of Candidatus Thorarchaeota archaeon AB_25
Protein: OLS30636 - OLS30636.1 Methyl-accepting chemotaxis protein McpB - Candidatus Thorarchaeota archaeon AB_25 - 3 TMS